Urdamycinone B + dTDP-beta-L-rhodinose <=> 100-1 + dTDP
KEGG reaction R06659

## Equation
Urdamycinone B + dTDP-beta-L-rhodinose <=> 100-1 + dTDP

## Compounds
  dTDP (C00363, C10H16N2O11P2)
  Urdamycinone B (C12404, C25H24O8)
  100-1 (C12405, C31H34O10)
  dTDP-beta-L-rhodinose (C12447, C16H26N2O13P2)

## Substrate-product pairs
  dTDP / dTDP-beta-L-rhodinose (RC00005)
  Urdamycinone B / 100-1 (RC00049)

## Pathways
  Biosynthesis of type II polyketide products (map01057)
  Biosynthesis of secondary metabolites (map01110)

## Orthologs
  glycosyltransferase (urdGT1c, K15938)

## Comment
  glycosyltransferase, UrdGT1c
